Curated chemical-gene interactions, Comparative Toxicogenomics Database
Organism: Homo sapiens

The compound results in decreased expression of mRNA:
- ABCB11, ABCB4, ADH1A, ADH1B, ADH1C, ADH4, ALDOB, CAT, CPS1, CYP7A1, FABP1, GPX1, GSTT2, HNF4A, MGST1, MTTP, NFIX, NOX4, NR1H2, NR1H3, NR1H4, PCK2, PON1, PPARG, PPARGC1A, SLCO1B1, SOD1, TXN2, UGT1A6, UGT2B4, XDH (PMID 29761207)
- ABCB1, ABCC2, ABCC3, SLC10A1 (PMID 28369585)
- CXADR (PMID 20392896)

The compound affects the expression of mRNA:
- ABCG5, ALDH8A1, ASCL1, C9, CA12, CFHR3, COXFA4L3, CYP3A43, CYP3A7, DCLK1, G0S2, G6PC1, HSD3B1, IGF1, INHBE, KMO, LEAP2, MRC1, PGLYRP2, PKLR, POR, SLC22A7, SLC6A1, SULT1E1, TAT, VNN1 (PMID 29761207)

The compound results in increased expression of mRNA:
- ABCC2, CXCL8, GCLC, HMOX1, IL6, MT1X, NQO1, SLC3A2, SLC51A, SLC51B, SOD2, TXNRD1 (PMID 29761207)
- CYP2B6, CYP3A4 (PMID 18332078)

The compound results in decreased expression of protein:
- ADH1A, ADH1B, ADH1C, ADH4, ALDOB, CPS1, FABP1 (PMID 29761207)
- CXADR (PMID 20392896)

The compound results in decreased activity of protein:
- ABCB11 (PMID 20829430)
- EDN1 (PMID 22796455)

The compound results in increased expression of protein:
- SLC3A2 (PMID 29761207)

Interactions in context:
- the compound inhibits the reaction [ABCB11 protein results in increased transport of Taurocholic Acid] (PMID 24014644)
- the compound inhibits the reaction [EDN1 protein results in increased expression of ADRB2 mRNA] (PMID 22483689)
- EDN1 protein inhibits the reaction [the compound results in decreased expression of CXADR mRNA] (PMID 20392896)
- the compound inhibits the reaction [Oxotremorine results in increased activity of EDN1 protein] (PMID 22796455)
- the compound inhibits the reaction [TGFB1 protein results in increased activity of EDN1 protein] (PMID 22796455)
- the compound binds to and results in decreased activity of EDNRA protein (PMID 16219361)
- the compound binds to and results in decreased activity of EDNRB protein (PMID 16219361)
- the compound inhibits the reaction [Glucose results in increased expression of FN1 mRNA] (PMID 12388107)
- the compound inhibits the reaction [Glucose results in increased expression of FN1 protein] (PMID 12388107)
- the compound inhibits the reaction [MYH7 gene mutant form results in increased expression of NPPB protein] (PMID 29741611)
- the compound inhibits the reaction [Glucose results in increased activity of RELA protein] (PMID 12388107)

Effects on cell and tissue processes:
- the compound promotes the reaction [FASLG protein results in increased apoptotic process], in Skin, Cell Line, Tumor (PMID 16741059)
- the compound results in increased apoptotic process, in Skin, Cell Line, Tumor (PMID 16741059)
- the compound affects ATP metabolic process, in Hepatocytes, Cell Line, Transformed, Spheroids, Cellular (PMID 34762139)
- [the compound affects ATP metabolic process] which results in decreased abundance of Adenosine Triphosphate, in Hepatocytes, Cell Line, Transformed, Spheroids, Cellular (PMID 34762139)
- the compound affects bile acid metabolic process, in Liver, Cell Line, Tumor, Intracellular Space (PMID 35724847)
- [the compound affects bile acid metabolic process] which results in decreased abundance of Bile Acids and Salts, in Liver, Cell Line, Tumor, Intracellular Space (PMID 35724847)
- [[the compound affects bile acid metabolic process] which results in decreased abundance of Bile Acids and Salts] which results in decreased abundance of Glycochenodeoxycholic Acid, in Liver, Cell Line, Tumor, Intracellular Space (PMID 35724847)
- [[the compound affects bile acid metabolic process] which results in decreased abundance of Bile Acids and Salts] which results in decreased abundance of Taurochenodeoxycholic Acid, in Liver, Cell Line, Tumor, Intracellular Space (PMID 35724847)
- [the compound affects bile acid metabolic process] which results in decreased abundance of Glycochenodeoxycholic Acid, in Liver, Cell Line, Tumor, Intracellular Space (PMID 35724847)
- [the compound affects bile acid metabolic process] which results in decreased abundance of Taurochenodeoxycholic Acid, in Liver, Cell Line, Tumor, Intracellular Space (PMID 35724847)
- the compound results in decreased cell population proliferation, in Skin, Cell Line, Tumor (PMID 16741059)
- the compound results in decreased cellular metabolic process, in Hepatocytes, Cell Line (PMID 33819548)
- the compound results in decreased cellular metabolic process, in Hepatocytes, Spheroids, Cellular (PMID 34681664)
- [the compound results in decreased cellular metabolic process] which results in decreased abundance of Adenosine Triphosphate, in Hepatocytes, Spheroids, Cellular (PMID 34681664)
- the compound affects regulation of ATP metabolic process, in Hep G2 Cells (PMID 25746382)
- [the compound affects regulation of ATP metabolic process] which results in increased abundance of Adenosine Triphosphate, in Hep G2 Cells (PMID 25746382)

Compound: Bosentan (MeSH D000077300)
